Pathway figure: Fructose and Mannose in Inborn Errors of Metabolism and Cancer
Paper: Fructose and Mannose in Inborn Errors of Metabolism and Cancer. Elizabeth L. Lieu, et al. Metabolites. 2021 Aug;11(8):479. PMC8397987, F2

Caption: The protective role of KHK deletion against the development of sugar-induced metabolic syndrome. (A) Hepatocytes with functional KHK can metabolize fructose through fructolysis and this can contribute to liver steatosis and adiposity. (B) KHK deficiency in hepatocytes inhibits fructolysis and serves a protective role against liver steatosis and adiposity. Enzymes are shown in bold red, metabolites are black, pathway outcomes are italicized navy. Upwards and downwards blue arrows are indicative of activity being upregulated or downregulated, respectively. Proteins: GLUT, Glucose transporter; KHK, Ketohexokinase; ALDOB, Aldolase B; Metabolites: F1P, Fructose-1-phosphate; GA, Glyceraldehyde; DHAP, Dihydroxyacetone phosphate; Pyr, Pyruvate; Ac-CoA, Acetyl-CoA; Citrate; Pathway: TCA cycle, Tricarboxylic acid cycle.
